Reaction: a proteinogenic amino acid + O2 + H2O = 2-Oxo-Acids + NH4(+) + H2O2
Not balanced or not checked.

The same reaction in each source database:
- ModelSEED: H2O + O2 + Amino-Acids-20 = NH3 + H2O2 + 2-Oxo-Acids

Names: L-amino acid oxidase; L-AMINO-ACID-OXIDASE-RXN.p; L-amino-acid oxidase; Ophio-amino-acid oxidase
EC numbers: 1.4.3.2 (L-amino-acid oxidase)
Source identifiers: ModelSEED rxn27961
MetaNetX MNXR178159
